Enzyme: phosphorylase kinase
EC 2.7.11.19
Class: Transferases > Transferring phosphorus-containing groups > Protein-serine/threonine kinases
Systematic name: ATP:phosphorylase-b phosphotransferase
Also called: dephosphophosphorylase kinase; glycogen phosphorylase kinase; PHK; phosphorylase b kinase; phosphorylase B kinase; phosphorylase kinase (phosphorylating); STK17

Reaction:
* 2 ATP + phosphorylase b = 2 ADP + phosphorylase a

Reactions in KEGG:
* 4 ATP + 2 Phosphorylase b <=> 4 ADP + Phosphorylase a (R00076)

Substrates:
* ATP; phosphorylase b

Products:
* ADP; phosphorylase a

Comment:
* Requires Ca2+ and calmodulin for activity. The enzyme phosphorylates a specific serine residue in each of the subunits of the dimeric phosphorylase b. For muscle phosphorylase but not liver phosphorylase, this is accompanied by a further dimerization to form a tetrameric phosphorylase. The enzyme couples muscle contraction with energy production via glycogenolysis---glycolysis by catalysing the Ca2+-dependent phosphorylation and activation of glycogen phosphorylase b [5]. The gamma subunit of the tetrameric enzyme is the catalytic subunit.

Orthologs:
* phosphorylase kinase gamma subunit (PHKG, K00871): human PHKG1, PHKG2

History:
* EC 2.7.11.19 created 1961 as EC 2.7.1.38, transferred 2005 to EC 2.7.11.19

References:
* KREBS EG and FISCHER EH. The phosphorylase b to a converting enzyme of rabbit skeletal muscle. Biochim Biophys Acta 20:150-7 (1956) PMID:13315361
* KREBS EG et al. The muscle phosphorylase b kinase reaction. J Biol Chem 231:73-83 (1958) PMID:13538949
* RALL TW et al. The interconversion of phosphorylase a and phosphorylase b from dog heart muscle. Biochim Biophys Acta 20:69-76 (1956) PMID:13315351
* Nikolaropoulos S and Sotiroudis TG. Phosphorylase kinase from chicken gizzard. Partial purification and characterization. Eur J Biochem 151:467-73 (1985) PMID:4029141
* Farrar YJ and Carlson GM. Kinetic characterization of the calmodulin-activated catalytic subunit of phosphorylase kinase. Biochemistry 30:10274-9 (1991) PMID:1931956
* Dasgupta M and Blumenthal DK. Characterization of the regulatory domain of the gamma-subunit of phosphorylase kinase. The two noncontiguous calmodulin-binding subdomains are also autoinhibitory. J Biol Chem 270:22283-9 (1995) PMID:7673209
* Lowe ED et al. The crystal structure of a phosphorylase kinase peptide substrate complex: kinase substrate recognition. EMBO J 16:6646-58 (1997) PMID:9362479
